# NPPA
Organism: Homo sapiens
Protein name: Natriuretic peptides A

Ligands in cell-cell communication lists:
1. NPR1 (Atrial natriuretic peptide receptor 1): listed by HPMR (via LIANA); most lists have ligand and receptor the other way round